Class: enzyme

Members:
- cyclin dependent kinase like 1: CDKL1 (cyclin dependent kinase like 1)
- cyclin dependent kinase like 2: CDKL2 (cyclin dependent kinase like 2)
- cyclin-dependent kinase like 3: CDKL3 (cyclin dependent kinase like 3)
- cyclin-dependent kinase like 4: CDKL4 (cyclin dependent kinase like 4)
- cyclin-dependent kinase like 5: CDKL5 (cyclin dependent kinase like 5)

Target family: Cyclin-dependent kinase-like (CDKL) family